CACNA1C
Organism: Homo sapiens
Identifier: Q13936
Protein name: Voltage-dependent L-type calcium channel subunit alpha-1C

Regulation collected from pathway and interaction resources:
- CALM1 (Calmodulin-1) acts on CACNA1C [CellTalkDB, DIP, ELM, Fantom5, HINT, IntAct, Lit-BM-17, SPIKE, iTALK; PMID 30926461, 16338416, 19279214, 16299511, 20953164, 22518098, 30348784, 32012279, 36395884, 15140941, 17145710]
- PRKACA (cAMP-dependent protein kinase catalytic subunit alpha) inhibits (majority of sources) or activates CACNA1C [CA1, Cui2007, HPRD, HPRD-phos, KEGG, PhosphoPoint, PhosphoSite, SIGNOR, Wang, iPTMnet; PMID 10514522, 10984483, 2174428, 7621818, 8612821, 9247274, 8664319, 29123182, 28119464]
- CALM3 (Calmodulin-3) acts on CACNA1C [CellTalkDB, DIP, ELM, HINT, IntAct, Lit-BM-17; PMID 25714924, 16338416, 19279214, 22518098, 15140941, 16299511, 20953164]
- CALM2 (Calmodulin-2) acts on CACNA1C [CellTalkDB, DIP, ELM, Fantom5, IntAct, Lit-BM-17, iTALK; PMID 24862738, 16338416, 19279214, 15140941, 16299511, 20953164]
- PRKD1 (Serine/threonine-protein kinase D1) activates CACNA1C [HPRD, PhosphoSite, SIGNOR, iPTMnet; PMID 22100296, 22310722, 31759979]
- SRC (Proto-oncogene tyrosine-protein kinase Src) activates CACNA1C [CA1, Cui2007, PhosphoSite, SIGNOR, Wang, iPTMnet; PMID 12850569, 17942635]
- CDK5 (Cyclin-dependent kinase 5) acts on CACNA1C [phosphoELM; PMID 16155576]
- DCC (Netrin receptor DCC) activates CACNA1C [SIGNOR; PMID 12827203]
- FYN (Tyrosine-protein kinase Fyn) activates CACNA1C [CA1, Cui2007, Wang; PMID 12850569]
- NCAM1 (Neural cell adhesion molecule 1) acts on CACNA1C [CellTalkDB, Fantom5, STRING, iTALK; PMID 32196115]
- PPP2R5C (Serine/threonine-protein phosphatase 2A 56 kDa regulatory subunit gamma isoform) activates CACNA1C [CA1, Cui2007, Wang; PMID 10984483]
- PPP3R1 (Calcineurin subunit B type 1) inhibits CACNA1C [CA1; PMID 11124974]
- PRKCA (Protein kinase C alpha type) inhibits (majority of sources) or activates CACNA1C [CA1, Cui2007, KEGG, Wang; PMID 11035786]
- RIMS1 (Regulating synaptic membrane exocytosis protein 1) acts on CACNA1C [CellTalkDB, Fantom5, HPRD, Ramilowski2015, iTALK; PMID 11438519]
- SYT1 (Synaptotagmin-1) activates CACNA1C [CA1, Cui2007, Wang; PMID 12645522]
- Signalling regulators without a cited paper, each inhibits CACNA1C: CCN1, KCNMB2, PPP1CA, PRKG1 [KEGG]; PPP3CA [KEGG, Wang]; STX1A [Wang]
- Signalling regulators without a cited paper, each activates CACNA1C: CNR1 [Wang]; HTR2A [KEGG]
- AR (Androgen receptor) regulates transcription of CACNA1C [HTRIdb; PMID 20610535]
- FOXP3 (Forkhead box protein P3) regulates transcription of CACNA1C [HTRIdb; PMID 20554955]
- YY1 (Transcriptional repressor protein YY1) induces transcription of CACNA1C [GOA; PMID 30241939]
- hsa-miR-133a-3p targets the mRNA of CACNA1C [miRTarBase; PMID 19136465]
- hsa-miR-29a-3p targets the mRNA of CACNA1C [miRTarBase; PMID 27341015]
- hsa-miR-7-1* targets the mRNA of CACNA1C [ncRDeathDB; PMID 24157932]
- Phosphorylation at Ser783 by CDK5 [KEA; PMID 16155576]
- Phosphorylation at Ser1535 by PRKACA [PhosphoSite]
- Phosphorylation at Ser1597 by PRKACA [KEA; PMID 8664319]
- Phosphorylation at Ser1645 by PRKACA [HPRD]
- Phosphorylation at Ser1670 by PRKACA [KEA; PMID 8664319]
- Phosphorylation at Ser1718 by PRKACA [HPRD]
- Phosphorylation at Ser1897 by PRKACA [SIGNOR; PMID 28119464]
- Phosphorylation at Ser1898 by PRKACA [HPRD, KEA; PMID 8612821, 9247274]
- Phosphorylation at Ser1981 by PRKACA [HPRD, PhosphoSite; PMID 8612821, 9247274]; PRKD1 [HPRD, PhosphoSite, SIGNOR; PMID 22100296]
- Phosphorylation at Tyr2217 by SRC [PhosphoSite]
- Binding partners, no direction known: CABP1 [DIP, HINT, HPRD, SPIKE; PMID 21134641, 15140941, 17145710]; CACNA2D1 [HINT, Wang; PMID 37207277, 37972591, 38555290]; CACNB1 [HINT, Wang; PMID 18535142, 37207277]; CACNB2 [HINT, Wang; PMID 18535142, 37207277, 38555290]; CACNB3 [HINT, HPRD, IntAct, Lit-BM-17, Wang; PMID 15170217, 18535142, 37207277, 37972591]; DLG4 [CA1, Cui2007, Wang; PMID 12850569]; MAP2 [CA1, Cui2007, Wang; PMID 10514522]; PICK1 [HINT, IntAct; PMID 37207277, 21653829]; PPM1A [HPRD, Wang; PMID 15728831]; RYR2 [HPRD, Wang; PMID 11576544]; SRI [CA1, Cui2007, HPRD, Wang; PMID 9668070]

Intercellular roles and location: cell surface, intracellular, ion channel, peripheral, plasma membrane, transmembrane, transporter